Regulon: SDS3 regulon
Species: Saccharomyces cerevisiae S288C
Database: Gene Ontology annotations (SGD)
Regulator gene: S000001346, Sds3p

Activated targets (2):
- CTT1 (S000003320), catalase T: target of positive regulation of transcription by RNA polymerase II, mutant phenotype, during or as part of cellular response to heat, PMID 20398213
- ALD3 (S000004779), aldehyde dehydrogenase (NAD(+)) ALD3: target of positive regulation of transcription by RNA polymerase II, mutant phenotype, during or as part of cellular response to heat, PMID 20398213

Repressed targets (3):
- NDT80 (S000001166), transcription factor NDT80: target of negative regulation of transcription by RNA polymerase II, mutant phenotype, PMID 24358376
- IME2 (S000003642), protein kinase IME2: target of negative regulation of transcription by RNA polymerase II, mutant phenotype, PMID 24358376
- IME1 (S000003854), transcription factor IME1: target of negative regulation of transcription by RNA polymerase II, mutant phenotype, PMID 24358376
